MNXR152452: reaction in the MetaNetX namespace

Reaction: hexanedioyl-CoA + FAD = FADH2 + 2 H(+) + (E)-2,3-didehydroadipoyl-CoA
Mass and charge balanced.
EC numbers: 1.3.99.-

The same reaction in each source database:
- KEGG R06943: Adipyl-CoA + FAD <=> 5-Carboxy-2-pentenoyl-CoA + FADH2
- MetaCyc RXN-22975: (2E)-5-carboxy-2-pentenoyl-CoA + FADH2 => adipoyl-CoA + FAD + H+
